Phospholipid metabolism in Bartonella quintana (strain Toulouse) (Rochalimaea quintana)

Class: Lipid metabolism

Member: Phosphate acyltransferase, gene plsX (BQ05470), UniProt Q6G001, EC 2.3.1.274
  a fatty acyl-[ACP] + phosphate = an acyl phosphate + holo-[ACP] [RHEA:42292]
  Location: Cytoplasm
  Evidence for the pathway: by sequence model
Member: Glycerol-3-phosphate acyltransferase, gene plsY (BQ06400), UniProt Q6FZS3, EC 2.3.1.275
  an acyl phosphate + sn-glycerol 3-phosphate = a 1-acyl-sn-glycero-3-phosphate + phosphate [RHEA:34075]
  Location: Cell inner membrane; Multi-pass membrane protein
  Evidence for the pathway: by sequence model
